A compound

[Properties]
Formula: C13H18N4O3
Exact mass: 278.1379
Mol weight: 278.31

The compound described above: Pentoxifylline
KEGG compound C07424

[Comment]
Same as: D00501

[Cross-references]
CAS: 6493-05-6
PubChem: 9628
ChEBI: 7986
PDB-CCD: PNX[PDBj]
J-GLOBAL: J3.419C
